8-Hydroxy-2'-Deoxyguanosine
organism not stated, Comparative Toxicogenomics Database, MeSH D000080242

Effects on cell and tissue processes:
- [Benzoquinones results in increased DNA metabolic process] which results in increased chemical synthesis of 8-Hydroxy-2'-Deoxyguanosine (PMID 25588181)
- [Hydrocarbons, Halogenated results in increased DNA metabolic process] which results in increased chemical synthesis of 8-Hydroxy-2'-Deoxyguanosine (PMID 25588181)
